Organism: Bacillus anthracis (strain A0248)

Sub-pathway: S-methyl-5-thio-alpha-D-ribose 1-phosphate from S-methyl-5'-thioadenosine (hydrolase route)
Step 1 of 2: 5'-methylthioadenosine/S-adenosylhomocysteine nucleosidase, gene mtnN (BAA_4622), UniProt C3P964, EC 3.2.2.9
  S-adenosyl-L-homocysteine + H2O = S-(5-deoxy-D-ribos-5-yl)-L-homocysteine + adenine [RHEA:17805]
  S-methyl-5'-thioadenosine + H2O = 5-(methylsulfanyl)-D-ribose + adenine [RHEA:13617]
  5'-deoxyadenosine + H2O => 5-deoxy-D-ribose + adenine [RHEA:29859]
  Evidence for the pathway: by sequence model
Step 2 of 2: Methylthioribose kinase, gene mtnK (BAA_4273), UniProt C3P742, EC 2.7.1.100
  5-(methylsulfanyl)-D-ribose + ATP = 5-(methylsulfanyl)-alpha-D-ribose 1-phosphate + ADP + H(+) [RHEA:22312]
  Function: Catalyzes the phosphorylation of methylthioribose into methylthioribose-1-phosphate.
  Evidence for the pathway: by sequence model

Sub-pathway: L-methionine from S-methyl-5-thio-alpha-D-ribose 1-phosphate
Step 2 of 6: Methylthioribulose-1-phosphate dehydratase, gene mtnB (BAA_4280), UniProt C3P747, EC 4.2.1.109
  5-(methylsulfanyl)-D-ribulose 1-phosphate = 5-methylsulfanyl-2,3-dioxopentyl phosphate + H2O [RHEA:15549]
  Cofactors: Zn(2+)
  Function: Catalyzes the dehydration of methylthioribulose-1-phosphate (MTRu-1-P) into 2,3-diketo-5-methylthiopentyl-1-phosphate (DK-MTP-1-P).
  Evidence for the pathway: by sequence model
Step 3 of 6: 2,3-diketo-5-methylthiopentyl-1-phosphate enolase, gene mtnW (BAA_4278), UniProt C3P745, EC 5.3.2.5
  5-methylsulfanyl-2,3-dioxopentyl phosphate = 2-hydroxy-5-methylsulfanyl-3-oxopent-1-enyl phosphate [RHEA:18769]
  Cofactors: Mg(2+)
  Evidence for the pathway: by sequence model
Step 4 of 6: 2-hydroxy-3-keto-5-methylthiopentenyl-1-phosphate phosphatase, gene mtnX (BAA_4279), UniProt C3P746, EC 3.1.3.87
  2-hydroxy-5-methylsulfanyl-3-oxopent-1-enyl phosphate + H2O = 1,2-dihydroxy-5-(methylsulfanyl)pent-1-en-3-one + phosphate [RHEA:14481]
  Function: Dephosphorylates 2-hydroxy-3-keto-5-methylthiopentenyl-1-phosphate (HK-MTPenyl-1-P) yielding 1,2-dihydroxy-3-keto-5-methylthiopentene (DHK-MTPene).
  Evidence for the pathway: by sequence model

Pathway: L-methionine biosynthesis via salvage pathway (amino-acid biosynthesis) in Bacillus anthracis (strain A0248).
